Relations of Homo sapiens COL4A4 in Comparative Toxicogenomics Database, through Pathway Commons
This database curates links between chemicals and genes. Its gene-to-gene pairs are inferred by rule, often only because both genes are linked to the same chemical, so the cited papers may not show a direct effect.

COL4A4 has its expression controlled by NOG [PMID 27188386].
COL4A4 is affected by 2,3,7,8-tetrachlorodibenzodioxine [PMID 12377990, 27562557]; 8-Br-cAMP [PMID 22079614]; CGP 52608 [PMID 28238834]; Copper [PMID 30911355]; N(alpha)-methyl-L-tryptophan [PMID 31054353]; Resveratrol [PMID 23557933]; bisphenol A [PMID 31601247]; butanal [PMID 26079696]; chelator [PMID 30911355]; dorsomorphin [PMID 27188386]; doxorubicin [PMID 15033991, 29803840, 37062353]; irinotecan [PMID 18927307]; methotrexate [PMID 8667468]; nickel atom [PMID 25583101]; paracetamol [PMID 22230336, 33387578]; phenobarbital [PMID 19084549]; sodium arsenite [PMID 34032870, 36209798]; trichostatin A [PMID 24935251]; triclosan [PMID 34681664]; valproic acid [PMID 24935251]; vorinostat [PMID 26272509, 27188386].
COL4A4 is in a complex with RORA.